Pathway figure: The biosynthetic pathway for gangliosides
Paper: Glycosphingolipids in Osteoarthritis and Cartilage-Regeneration Therapy: Mechanisms and Therapeutic Prospects Based on a Narrative Review of the Literature. Kentaro Homan, et al. Int J Mol Sci. 2024 May;25(9). PMC11084896, F2
Candidate Homo sapiens genes, from OCR of the figure and alias matching: CTSA, UGCG, ST8SIA1, GRDX, TUBB3, AP4B1, BHLHE23, B4GALNT1, IL1B, IL1R1, MAPK8, MAPK9, MAPK10, EPHB2, MAPK1, MAPK3, CRK, MAPK14, AIMP2, GRAP2, AHSA1, POLDIP2, MAPK11, MAPK12, MAPK13, MMP13

Caption: Schematic of the biosynthetic pathway for gangliosides. Glucosylceramide (GlcCer) synthase, encoded by the UDP-glucose ceramide glucosyltransferase (Ugcg) gene, synthesizes GlcCer from ceramide. Gangliosides are classified as o-, a-, or b-series according to the number of sialic acids attached to galactose. Monosialodihexosylganglioside (GM3) synthase (GM3S) is required for the GSL synthesis downstream of lactosylceramide (LacCer), including the a-series and b-series. The b-series gangliosides are synthesized from the common precursor molecule Disialosyllactosylceramide (GD3), which is the product of GD3 synthase (GD3S, encoded by the Gd3s gene). β1, 4-N-acetylgalactosaminyltransferase (GalNAcT) activity is required for the elaboration of the o-, a-, and b-series precursors LacCer, GM3, and GD3, respectively. Gangliosides suppress protease upregulation through the mitogen-activated protein kinase signaling pathways. Cer, ceramide; GSLs, glycosphingolipids; IL, interleukin; MMP, matrix metalloproteinase; ERK, extracellular signal-regulated kinase; JNK, c-Jun N-terminal kinase; p38, Thr180/Tyr182
